One subsystem of Published model iRS1563, a genome-scale metabolic model of Zea mays: 1 reaction and 1 gene.
The model file names no subsystems; reactions are grouped by the subsystem or pathway that their identifiers have in BiGG, VMH, KEGG or MetaCyc, so a group may be only a fragment of its pathway.

- H2O + Oxaloacetate ⇌ Acetate + H+ + Oxalate in the cytoplasm. Oxaloacetate acetylhydrolase, encoded by GRMZM2G062029 or (GRMZM2G062029 and GRMZM2G062029).

Subsystem: oxalate biosynthesis